Receptor: Itga10+Itgb2
Organism: Mus musculus

Ligands in cell-cell communication lists:
1. Col1a1 (Collagen alpha-1(I) chain): listed by Baccin 2020; ecm ligand; curators' verdict: correct; PMID 26857815